References for The Reovirus FAST Fusion Protein (R-FAST) Family (TC 1.G.7)

Ciechonska M. and Duncan R. (2014). Reovirus FAST proteins: virus-encoded cellular fusogens. Trends Microbiol. 22(12):715-24.
Clancy, E.K. and R. Duncan. (2009). Reovirus FAST protein transmembrane domains function in a modular, primary sequence-independent manner to mediate cell-cell membrane fusion. J. Virol. 83: 2941-2950.
Racine, T., T. Hurst, C. Barry, J. Shou, F. Kibenge, and R. Duncan. (2009). Aquareovirus effects syncytiogenesis by using a novel member of the FAST protein family translated from a noncanonical translation start site. J. Virol. 83: 5951-5955.